MGC157082 protein (gene MGC157082, UniProt A6QQQ5, BMDBP01790)

Organism: Bos taurus
Type: enzyme
General function: Amino acid transport and metabolism

Associated metabolites:
trans-Aconitic acid